urocortin
KEGG ortholog K23142
Symbol: UCN

Pathways
- Neuroactive ligand-receptor interaction (map04080)
- Hormone signaling (map04081)
- map04900 (map04900)

Functional classification
- KEGG Orthology (KO) > Brite Hierarchies > Protein families: signaling and cellular processes > Cytokines and neuropeptides
- Cytokines and neuropeptides > Neuropeptides > GPCR binding

Genes in model organisms
- Homo sapiens (human): UCN
- Mus musculus (house mouse): Ucn
- Rattus norvegicus (rat): Ucn
- Danio rerio (zebrafish): ucn1

References
- Donaldson CJ et al. Cloning and characterization of human urocortin. Endocrinology 137:2167-70 (1996) PMID:8612563
